Curated chemical-gene interactions, Comparative Toxicogenomics Database
Organism: Rattus norvegicus

Interactions in context:
- the compound inhibits the reaction [Tetrachlorodibenzodioxin binds to and results in increased activity of AHR protein] (PMID 11099636)

Compound: 3',4'-dimethoxyflavone (MeSH C509288)
